Pathway figure: Adiponectin-mediated regulation of inflammatory responses in different cell types
Paper: Adiponectin as an anti-inflammatory factor. Noriyuki Ouchi, et al. Clin Chim Acta. ;380(1-2):24-30. PMC2755046, F1

Caption: Adiponectin-mediated regulation of inflammatory responses in different cell types. Adiponectin negatively regulates CRP and TNF-α expression in adipose tissue, whereas adiponectin expression is inhibited by TNF-α and IL-6. Adiponectin inhibits IL-8, VCAM-1 and ROS production in endothelial cells through cAMP-PKA-dependent signaling. Adiponectin also stimulates AMPK activation in endothelial cells, leading to activation of eNOS. Adiponectin suppresses TNF-α production in cardiac cells through its ability to stimulate the COX-2-PGE2 pathway. In macrophages, adiponectin attenuates TNF-α and IL-6 production through its ability to suppress NF-κB activation, and enhances IL-10 expression resulting in increase in TIMP-1 production. Adiponectin inhibits foam cell formation by reducing SR-A expression.
